FGF11
Organism: Homo sapiens
Protein name: Fibroblast growth factor 11

Receptors in cell-cell communication lists:
FGFR1 (Fibroblast growth factor receptor 1): listed by CellTalkDB, EMBRACE (via LIANA), LIANA consensus, LRdb, NicheNet v1, NicheNet v2, OmniPath ligrecextra, Pavlicev 2017, Ramilowski 2015, iTALK; putative; growth factor; PMID 16597617
FGFR2 (Fibroblast growth factor receptor 2): listed by CellTalkDB, EMBRACE (via LIANA), LIANA consensus, LRdb, NicheNet v1, NicheNet v2, OmniPath ligrecextra, Pavlicev 2017, Ramilowski 2015, iTALK; putative; growth factor; PMID 16597617
FGFR3 (Fibroblast growth factor receptor 3): listed by CellTalkDB, EMBRACE (via LIANA), LRdb, NicheNet v1, NicheNet v2, OmniPath ligrecextra, Pavlicev 2017, Ramilowski 2015, iTALK; putative; growth factor; PMID 16597617
FGFR4 (Fibroblast growth factor receptor 4): listed by CellTalkDB, EMBRACE (via LIANA), LRdb, NicheNet v1, NicheNet v2, OmniPath ligrecextra, Pavlicev 2017, Ramilowski 2015, iTALK; putative; growth factor; PMID 16597617
SCN10A (Sodium channel protein type 10 subunit alpha): listed by NicheNet v2
SCN11A (Sodium channel protein type 11 subunit alpha): listed by NicheNet v2
SCN1A (Sodium channel protein type 1 subunit alpha): listed by NicheNet v2
SCN2A (Sodium channel protein type 2 subunit alpha): listed by NicheNet v2
SCN3A (Sodium channel protein type 3 subunit alpha): listed by NicheNet v2
SCN4A (Sodium channel protein type 4 subunit alpha): listed by NicheNet v2
SCN5A (Sodium channel protein type 5 subunit alpha): listed by NicheNet v2
SCN8A (Sodium channel protein type 8 subunit alpha): listed by NicheNet v2
SCN9A (Sodium channel protein type 9 subunit alpha): listed by NicheNet v2